Proposed metabolic scheme of evacetrapib in healthy humans following a single oral dose of 100 mg (100 μCi) 14C-evacetrapib
Evacetrapib: in vitro and clinical disposition, metabolism, excretion, and assessment of drug interaction potential with strong CYP3A and CYP2C8 inhibitors. Ellen A Cannady, et al. Pharmacol Res Perspect. 2015 Oct;3(5):e00179. PMC4618649, F2

Proposed metabolic scheme of evacetrapib in healthy humans following a single oral dose of 100 mg (100 μCi) 14C-evacetrapib. The heavy bolded arrows represent the major metabolic pathway.
